# galactarate dehydratase (D-threo-forming)
KEGG ortholog K20022
Symbol: galrD-II
EC: 4.2.1.158

[Functional classification]
- KEGG Orthology (KO) > Not Included in Pathway or Brite > Unclassified: metabolism > Enzymes with EC numbers
- Enzymes > 4. Lyases > 4.2  Carbon-oxygen lyases > 4.2.1  Hydro-lyases > 4.2.1.158  galactarate dehydratase (D-threo-forming)

[Cross-references]
- COG: COG4948

[References]
- Rakus JF et al. Computation-facilitated assignment of the function in the enolase superfamily: a regiochemically distinct galactarate dehydratase from Oceanobacillus iheyensis . Biochemistry 48:11546-58 (2009) doi:10.1021/bi901731c
